Reaction: GDP (MNXM1103287) + G05477 (MNXM164779) = GDP-L-fucose (MNXM731357) + G10770 (MNXM9310)
Not balanced or not checked.
Compounds:
- GDP (MNXM1103287; keggG:G10620)
- G05477 (MNXM164779; keggG:G05477)
- GDP-L-fucose (MNXM731357; keggG:G10615)
- G10770 (MNXM9310; keggG:G10770)

The same reaction in each source database:
- KEGG: GDP-L-fucose + G10770 <=> GDP + G05477

Names: glycoprotein 3-alpha-L-fucosyltransferase
EC numbers: 2.4.1.214 (glycoprotein 3-alpha-L-fucosyltransferase)
Source identifiers: KEGG R11318
MetaNetX MNXR114616
